Pyruvate fermentation to lactate in Lactobacillus helveticus (Lactobacillus suntoryeus)

Class: Fermentation

Sub-pathway: (S)-lactate from pyruvate
Step 1 of 1: L-lactate dehydrogenase, gene ldh, UniProt O32765, EC 1.1.1.27
  (S)-lactate + NAD(+) = pyruvate + NADH + H(+) [RHEA:23444] PMID:9212432
  Regulation: Under neutral conditions, the reaction is stimulated 4-fold by fructose 1,6-bisphosphate (FBP), however the L-lactate dehydrogenase is a nonallosteric enzyme. Calcium and zinc ions at 1 mM stimulate the activity almost 2-fold. Weakly inhibited by cadmium, cobalt and copper ions.
  Location: Cytoplasm
  Evidence for the pathway: by sequence model
